P2B P-type ATPases: Ca2+-ATPases
Class: transporter

Members:
PMCA1: ATP2B1 (ATPase plasma membrane Ca2+ transporting 1)
PMCA2: ATP2B2 (ATPase plasma membrane Ca2+ transporting 2)
PMCA3: ATP2B3 (ATPase plasma membrane Ca2+ transporting 3)
PMCA4: ATP2B4 (ATPase plasma membrane Ca2+ transporting 4)
SPCA1: ATP2C1 (ATPase secretory pathway Ca2+ transporting 1)
SPCA2: ATP2C2 (ATPase secretory pathway Ca2+ transporting 2)